Type: synthetic organic

Targets:
- checkpoint kinase 1 [CHEK1] (inhibitor, inhibition; pIC50 8.4; human; PMID 17935989)
- fms related receptor tyrosine kinase 1 [FLT1] (inhibitor, inhibition; pKi 6.4; human; PMID 17935989)
- muscle associated receptor tyrosine kinase [MUSK] (inhibitor, inhibition; pKi 5.8; human; PMID 17935989)
- nemo like kinase [NLK] (inhibitor, inhibition; pIC50 5.8; human; PMID 17935989)
- NIMA related kinase 11 [NEK11] (inhibitor, inhibition; pKi 5.8; human; PMID 17935989)
- NIMA related kinase 3 [NEK3] (inhibitor, inhibition; pKi 5.8; human; PMID 17935989)
- serine/threonine kinase 31 [STK31] (inhibitor, inhibition; pKi 5.8; human; PMID 17935989)
- SRSF protein kinase 3 [SRPK3] (inhibitor, inhibition; pKi 5.8; human; PMID 17935989)
- WNK lysine deficient protein kinase 2 [WNK2] (inhibitor, inhibition; pKi 5.8; human; PMID 17935989)

Ligand: compound 25 [PMID: 17935989]